superpathway of rosmarinic acid biosynthesis

Organisms with evidence: Anchusa officinalis, Lithospermum erythrorhizon, Portulaca grandiflora, Solenostemon scutellarioides
Source: MetaCyc
The source copy stores no step order; order and directions below are inferred from shared metabolites.

Steps:
1. L-phenylalanine => cinnamate + ammonium (EC 4.3.1.25, 4.3.1.24; PHENYLALANINE-AMMONIA-LYASE-RXN)
   enzyme: phenylalanine ammonia lyase [Ustilago maydis], encoded by PAL1 (UMAG_00078); cofactors: 3,5-dihydro-5-methylidene-4H-imidazol-4-one
   enzyme: phenylalanine ammonia lyase [Streptomyces maritimus], encoded by encP (Q9KHJ9); cofactors: 3,5-dihydro-5-methylidene-4H-imidazol-4-one
   enzyme: phenylalanine ammonia lyase, gene not recorded; cofactors: 3,5-dihydro-5-methylidene-4H-imidazol-4-one
   enzyme: phenylalanine ammonia-lyase [Rhodotorula glutinis], encoded by PAL (Q2VMT1); cofactors: 3,5-dihydro-5-methylidene-4H-imidazol-4-one
   enzyme: phenylalanine ammonia lyase [Arabidopsis thaliana], encoded by PAL1
2. cinnamate + oxygen + a reduced [NADPH-hemoprotein reductase] => 4-coumarate + H2O + an oxidized [NADPH-hemoprotein reductase] (EC 1.14.14.91; TRANS-CINNAMATE-4-MONOOXYGENASE-RXN)
   enzyme: cinnamate 4-hydroxylase [Arabidopsis thaliana], encoded by CYP73A5 (At2g30490); located in endoplasmic reticulum
3. 4-coumarate + coenzyme A + ATP => (E)-4-coumaroyl-CoA + AMP + diphosphate (EC 6.2.1.12; 4-COUMARATE--COA-LIGASE-RXN)
   enzyme: 4-coumarate coenzyme A ligase [Arabidopsis thaliana], encoded by 4CL2 (At3g21240), 4CL1 (At1g51680), 4CL3 (At1g65060), 4CL5
   enzyme: 4-coumarate:CoA ligase [Petunia x hybrida], encoded by CNL (I3PB36); located in peroxisome
   enzyme: 4-coumarate-CoA ligase [Rhodopseudomonas palustris], encoded by couB (Q6N8W6); cofactors: Mg2+
   enzyme: 4-coumarate:CoA ligase [Hypericum calycinum], encoded by CNL (J9ZU73); activated by Mg2+, K+; located in peroxisome
   enzyme: 4-coumarate coenzyme A ligase [Lithospermum erythrorhizon], encoded by LE4CL-1 (Q42879); activated by Mg2+ (allosteric); located in cytosol
   enzyme: 4-coumaroyl-CoA synthetase [Sphingomonas sp. SYK6], encoded by ferA (Q8RR27)
   enzyme: 4-coumarate coenzyme A ligase, gene not recorded
   enzyme: 4-coumarate--CoA ligase [Petroselinum crispum], encoded by 4CL2 (P14913); cofactors: Mg2+
   enzyme: 4-coumarate coenzyme A ligase, gene not recorded; cofactors: Mg2+
4. L-tyrosine + 2-oxoglutarate <=> 3-(4-hydroxyphenyl)pyruvate + L-glutamate (EC 2.6.1.1, 2.6.1.57, 2.6.1.5, 2.6.1.27; TYROSINE-AMINOTRANSFERASE-RXN)
   enzyme: tyrosine aminotransferase [Prunella vulgaris], encoded by tat (A0A0U1ZFM1); cofactors: pyridoxal 5'-phosphate; located in cytosol
   enzyme: L-tyrosine transaminase, gene not recorded; activated by pyridoxal 5'-phosphate
   enzyme: L-tyrosine:2-oxoglutarate aminotransferase [Saccharomyces cerevisiae], encoded by ARO8 (YGL202W); cofactors: pyridoxal 5'-phosphate
   enzyme: L-tyrosine:2-oxoglutarate aminotransferase [Tapinella panuoides], encoded by atrD (B7STY2)
   enzyme: tyrosine aminotransferase [Pseudomonas aeruginosa], encoded by phhC (PA0870)
   enzyme: L-tyrosine:2-oxoglutarate aminotransferase [Saccharomyces cerevisiae], encoded by ARO9 (YHR137W)
   enzyme: L-tyrosine:2-oxoglutarate aminotransferase [Arabidopsis thaliana], encoded by TAA1 (At1g70560); located in cytoplasm
   enzyme: tyrosine aminotransferase, gene not recorded (protein subunit TAT 2); inhibited by α-aminooxy-β-phenylpropionate, (R)-3-(3,4-dihydroxyphenyl)lactate, carboxymethoxylamine
   enzyme: tyrosine aminotransferase [Homo sapiens], encoded by TAT (P17735); cofactors: pyridoxal 5'-phosphate
   enzyme: tyrosine aminotransferase [Rattus norvegicus], encoded by Tat (P04694); cofactors: pyridoxal 5'-phosphate
   enzyme: tyrosine aminotransferase [Escherichia coli], encoded by aspC (b0928); located in cytosol
   enzyme: tyrosine aminotransferase [Escherichia coli], encoded by tyrB (b4054); cofactors: pyridoxal 5'-phosphate; inhibited by 3-methyl-2-oxobutanoate, L-leucine, L-tyrosine; located in cytosol
   enzyme: tyrosine aminotransferase, gene not recorded (protein subunits of TAT1); inhibited by (R)-3-(3,4-dihydroxyphenyl)lactate, α-aminooxy-β-phenylpropionate, carboxymethoxylamine
   enzyme: tyrosine aminotransferase [Bacillus subtilis], encoded by aroJ
5. 3-(4-hydroxyphenyl)pyruvate + NAD(P)H + H+ => (R)-3-(4-hydroxyphenyl)lactate + NAD(P)+ (EC 1.1.1.237; 1.1.1.222-RXN)
   enzyme: (R+)-3-(4-hydroxyphenyl)lactate:NADP+ oxidoreductase [Solenostemon scutellarioides], encoded by HPPR (Q65CJ7); inhibited by (E)-4-coumaroyl-CoA, pyruvate (competitive), rosmarinate (competitive)
6. (R)-3-(4-hydroxyphenyl)lactate + (E)-4-coumaroyl-CoA => 4-coumaroyl-4'-hydroxyphenyllactate + coenzyme A (EC 2.3.1.-; RXN-7626)
   enzyme: 4-coumaroyl-CoA:R(+)-3,4-dihydroxyphenyllactate 2'-O-coumaroyl-transferase, gene not recorded (protein rosmarinic acid synthase); inhibited by 3-(4-hydroxyphenyl)pyruvate, coenzyme A (noncompetitive), R(-)-3,4-dihydroxyphenyllactate, p-hydroxymercuribenzoate, rosmarinate
   follows step 3
7. 4-coumaroyl-4'-hydroxyphenyllactate + a reduced [NADPH-hemoprotein reductase] + oxygen => 4-coumaroyl-3',4'-dihydroxyphenyllactate + an oxidized [NADPH-hemoprotein reductase] + H2O (EC 1.14.14.-; RXN-7630)
   enzyme: 4-coumaroyl-4'-hydroxyphenyllactate 3'-hydroxylase, gene not recorded (protein hydroxycinnamoyl-4'-hydroxyphenyllactate 3'-hydroxylase); inhibited by tetcyclacis, metyrapone, miconazole
8. 4-coumaroyl-3',4'-dihydroxyphenyllactate + a reduced [NADPH-hemoprotein reductase] + oxygen => rosmarinate + an oxidized [NADPH-hemoprotein reductase] + H2O (EC 1.14.14.-; RXN-7631)
   enzyme: 4-coumaroyl-3',4'-dihydroxyphenyllactate 3-hydroxylase, gene not recorded (protein 4-coumaroyl-4'-hydroxyphenyllactate 3-hydroxylase); inhibited by tetcyclacis, ancymidol, miconazole, metyrapone
9. 4-coumaroyl-4'-hydroxyphenyllactate + a reduced [NADPH-hemoprotein reductase] + oxygen => caffeoyl-4'-hydroxyphenyllactate + an oxidized [NADPH-hemoprotein reductase] + H2O (EC 1.14.14.-; RXN-7628)
   enzyme: 4-coumaroyl-4'-hydroxyphenyllactate 3-hydroxylase, gene not recorded; inhibited by miconazole, metyrapone, ancymidol, tetcyclacis
   enzyme: 4-coumaroyl-4'-hydroxyphenyllactate 3-hydroxylase, gene not recorded; activated by (-)-methyl jasmonate
   enzyme: 4-coumaroyl-4'-hydroxyphenyllactate 3-hydroxylase [Lithospermum erythrorhizon], encoded by CYP98A6
   follows step 6
10. caffeoyl-4'-hydroxyphenyllactate + a reduced [NADPH-hemoprotein reductase] + oxygen => rosmarinate + an oxidized [NADPH-hemoprotein reductase] + H2O (EC 1.14.14.-; RXN-7629)
   enzyme: caffeoyl-4'-hydroxyphenyllactate 3'-hydroxylase, gene not recorded (protein hydroxycinnamoyl-4'-hydroxyphenyllactate 3'-hydroxylase); inhibited by miconazole, tetcyclacis, metyrapone
11. L-tyrosine + a 5,6,7,8-tetrahydropteridine + oxygen => L-dopa + a 4a-hydroxytetrahydropteridine (EC 1.14.16.2; TYROSINE-3-MONOOXYGENASE-RXN)
   enzyme: tyrosine 3-monooxygenase, gene not recorded (protein tyrosine hydroxylase subunit); cofactors: Fe2+; activated by Fe2+, a tetrahydrobiopterin (allosteric); inhibited by Co2+ (competitive), α-methyl-tyrosine (competitive), a catecholamine (competitive), Ni2+ (competitive), Zn2+ (competitive)
   enzyme: tyrosine 3-monooxygenase, gene not recorded; activated by Fe2+, Mn2+; inhibited by tropolone, Cu2+, Zn2+
   enzyme: tyrosine 3-monooxygenase [Homo sapiens], encoded by TH
12. L-dopa + 2-oxoglutarate <=> 3-(3,4-dihydroxyphenyl)pyruvate + L-glutamate (EC 2.6.1.49; 2.6.1.49-RXN)
   enzyme: 3,4-dihydroxyphenylalanine transaminase, gene not recorded
13. 3-(3,4-dihydroxyphenyl)pyruvate + NAD(P)H + H+ => (R)-3-(3,4-dihydroxyphenyl)lactate + NAD(P)+ (EC 1.1.1.237; RXN-7632)
   enzyme: R(+)-3,4-dihydroxyphenyllactate:NADP+ oxidoreductase [Solenostemon scutellarioides], encoded by HPPR (Q65CJ7); inhibited by pyruvate (competitive), rosmarinate (competitive), (E)-4-coumaroyl-CoA
   enzyme: hydroxyphenyllactate dehydrogenase [Escherichia coli], encoded by hcxB (b0801); located in cytosol
14. (R)-3-(3,4-dihydroxyphenyl)lactate + (E)-caffeoyl-CoA => rosmarinate + coenzyme A (EC 2.3.1.140; RXN-7633)
   enzyme: caffeoyl-CoA:R(+)-3,4-dihydroxyphenyllactate 2'-O-caffeoyl-transferase, gene not recorded (protein rosmarinic acid synthase); inhibited by R(-)-3,4-dihydroxyphenyllactate, coenzyme A (noncompetitive), rosmarinate, p-hydroxymercuribenzoate
   enzyme: rosmarinic acid synthase, gene not recorded
   enzyme: caffeoyl-CoA:R(+)-3,4-dihydroxyphenyllactate 2'-O-caffeoyl-transferase [Melissa officinalis], encoded by RAS

Genes (28): PAL1, encP, PAL, CYP73A5, 4CL2, CNL, couB, 4CL1, LE4CL-1, ferA, 4CL3, 4CL5, tat, ARO8, atrD, phhC, ARO9, TAA1, TAT, Tat, aspC, tyrB, aroJ, HPPR, CYP98A6, TH, hcxB, RAS

Identifier: PWY-5071
Pathway class: Cinnamate Biosynthesis
Sub-pathways: rosmarinic acid biosynthesis II; rosmarinic acid biosynthesis I
Linked pathways: L-tyrosine -> L-tyrosine biosynthesis II
Expected taxonomic range: Tracheophyta
Expected taxonomic range: Tracheophyta
References: PMID 7948897, 5484678, 15284489, 11943155, 12721853, 12482446, 16133208

Summary:
General Background

This superpathway illustrates the metabolic steps of the rosmarinic acid biosynthesis. Rosmarinic acid (RA) is an ester of caffeic acid and 3,4-dihydrophenyllactic acid and is widely spread in species of the Lamiaceae and Boraginaceae [PMID 12482446] but also occurs in lower plants such as ferns and hornworts [Takeda90] [PMID 12721853]. Beside rosmarinic acid its 3'-O-β-glucoside ( rosmarinic acid 3'-O-β-glucoside) has been identified in the hornwort Anthoceros agrestis [PMID 16133208] accumulating up to 1% of the cell dry weight. Other rosmarinic acid derivatives of biological importance are lithospermic acid, a conjugate of rosmarinic acid and caffeic acid, and lithospermic acid B a dimer of rosmarinic acid [PMID 12482446].

The biosynthesis of rosmarinic acid has been extensively studied for two reasons. Rosmarinic acid has been shown to be a useful compound with regard to medicine virtue and as food additive. In addition, RA is considered as a preformed, constitutively accumulated compound involved in the defense against microbes [Szabo99]. The other reason was the challenge to unravel the interesting biosynthesis consisting of two parallel biosynthetic pathways that have to be regulated in a coordinated manner [PMID 11943155].

About This Pathway

RA biosynthesis has been first investigated in Mentha arvense and Mentha x piperita [PMID 5484678] confirming the involvement of two parallel pathways for the making of rosmarinic acid. The metabolic origin for the formation of the two crucial compounds coumaroyl-CoA and 4-hydroxyphenyllactate was identified as L-phenylalanine and L-tyrosine, respectively. The most experimental support for the RA biosynthesis has been obtained from species of the Lamiaceae family ( Solenostemon scutellarioides, Anchusa officinalis) elucidating the detailed enzymatic steps resulting in the formation of RA ( rosmarinic acid biosynthesis I) [Petersen93] [PMID 12482446].

Coumaroyl-CoA is one of the essential components being used for the assembly of rosmarinic acid. It is derived from L-phenylalanine in three well characterized enzymatic steps in plants catalyzed by L-phenylalanine-ammonia-lyase (PAL), cinnamic acid 4-hydroxylase (C4H) and 4-coumaric acid-CoA ligase (4CL) (compare phenylpropanoid biosynthesis, initial reactions).

The other metabolic branch contributing to the biosynthesis of RA originates from L-tyrosine resulting in the formation of 4-hydroxyphenyllactate (4HPL). The two moieties of the parallel pathways are connected by rosmarinic acid synthase (RAS) catalyzing a transesterification reaction [Petersen88] [Petersen91]. The RAS accepted caffeoyl-CoA and 3,4-dihydroxyphenyllactic acid (DHPL) resulting in the formation of rosmarinic acid. It should be noted that only the R(+)-stereoisomer of 3,4-dihydroxyphenyllactic acid is accepted by the RAS. On the other side 4-coumaroyl-CoA and either DHPL or its monohydroxylated isomer, 4-hydroxyphenyllactic acid (pHPL) was converted to their corresponding coumaroyl-hydroxyphenyllactates.

The enzymatic capability of RAS and the precedent enzyme hydroxypuruvate reductase [Hausler91] [PMID 15284489] to accept different substrates (mono- or dihydroxylated forms of phenyllactates/phenylacetates) prompted the proposition for a potential second biosynthetic route for RA ( rosmarinic acid biosynthesis II). The enzyme catalyzing the entry step into this potential pathway is tyrosine hydroxylase (EC 1.14.16.2) and has been purified from Portulaca grandiflora [Yamamoto01]. The formation of L-3,4-dihydroxyphenylalanine (DOPA) can also be accomplished by the action of polyphenol oxidases (EC 1.10.3.1) (e.g. [PMID 7948897]).

It is not known precisely at what stage or order in the rosmarinic acid biosynthesis the two hydroxygroups in the 3- and 3'-position of the phenolic rings of 4-coumaroyl-4'-hydroxyphenyllactate are introduced. These two last steps are catalyzed by two separate cytochrome P450 dependent monooxygenases introducing hydroxyl groups to the 3- and 3'-position of 4-coumaroyl-4'-hydroxyphenyllactate [Petersen97] [PMID 11943155]. Whereas the 3-hydroxylation of this hydroxycinnamic acid ester has been established the 3'-hydroxylation has yet to be fully characterized.
